Organism: Homo sapiens
Source: DisGeNet, disease

Members (10):
1. C3, CD46, CFB, CFH, CFHR1, CFHR3, CFHR4, CFI, DGKE, THBD

Category: Atypical Hemolytic Uremic Syndrome